Silicon dioxide, colloidal (NF)
KEGG drug D06522
Also called: Silica

## Properties
Formula: SiO2
Exact mass: 59.9668
Mol weight: 60.08

## Efficacy
Pharmaceutic aid (suspending, tablet and capsule diluent, thickening)

## Classification
Anatomical Therapeutic Chemical (ATC) classification > A ALIMENTARY TRACT AND METABOLISM > A03 DRUGS FOR FUNCTIONAL GASTROINTESTINAL DISORDERS > A03A DRUGS FOR FUNCTIONAL GASTROINTESTINAL DISORDERS > A03AX Other drugs for functional gastrointestinal disorders > A03AX13 Silicones

## Comment
ATC code: A03AX13
Chemical structure group: DG00051

## Cross-references
CAS: 7631-86-9
PubChem: 47208178
NIKKAJI: J203.750E J43.598H
